Organism: Homo sapiens
Source: DisGeNet, disease

Members (3):
DEPDC5, LGI1, RELN

Category: EPILEPSY, LATERAL TEMPORAL LOBE, AUTOSOMAL DOMINANT